plrg1 (ZFIN:ZDB-GENE-040426-2787)
GO-CAM causal activity model. Organism: Danio rerio.

Annotated activities:
- plrg1 acts causally upstream of or within negative regulation of DNA damage response, signal transduction by p53 class mediator [mutant phenotype: PMID 22952453]
- plrg1 acts causally upstream of or within negative regulation of apoptotic process [mutant phenotype: PMID 19307306]